Ligand: Hsp90b1
Organism: Mus musculus
Protein name: Endoplasmin

Receptors in cell-cell communication lists:
Lrp1 (Prolow-density lipoprotein receptor-related protein 1): listed by Cain 2020, CellTalkDB, ConnectomeDB2025, LIANA mouse consensus, NicheNet v1; PMID 28056051, 11248808, 11290339
Tlr4 (Toll-like receptor 4): listed by Cain 2020, CellTalkDB, ConnectomeDB2025, LIANA mouse consensus, OmniPath ligrecextra; inferred from the human pair; PMID 28056051, 11912201, 11584270
Erbb2 (Receptor tyrosine-protein kinase erbB-2): listed by Cain 2020, LIANA mouse consensus, NicheNet v1, OmniPath ligrecextra; predicted; PMID 32196115, 8617772
Tlr2 (Toll-like receptor 2): listed by Cain 2020, CellTalkDB, ConnectomeDB2025, LIANA mouse consensus; inferred from the human pair; PMID 11912201
Tlr9 (Toll-like receptor 9): listed by Cain 2020, CellTalkDB, LIANA mouse consensus, OmniPath ligrecextra; PMID 20865800, 17275357
Asgr1 (Asialoglycoprotein receptor 1): listed by Cain 2020, LIANA mouse consensus, OmniPath ligrecextra; PMID 32196115, 12167617
Tlr1 (Toll-like receptor 1): listed by Cain 2020, LIANA mouse consensus, OmniPath ligrecextra; PMID 32196115, 11584270
Tlr7 (Toll-like receptor 7): listed by Cain 2020, LIANA mouse consensus, OmniPath ligrecextra; PMID 32196115
A0A0R4J0I9: listed by OmniPath ligrecextra; stimulation; PMID 11248808, 11861214, 11290339
Amfr (E3 ubiquitin-protein ligase AMFR): listed by NicheNet v1; predicted
Bmpr1a (Bone morphogenetic protein receptor type-1A): listed by NicheNet v1; predicted
Egfr (Epidermal growth factor receptor): listed by NicheNet v1; predicted
G3X8Y8: listed by OmniPath ligrecextra; PMID 11584270, 11912201, 16189514
Itgb1 (Integrin beta-1): listed by NicheNet v1; predicted
Kit (Mast/stem cell growth factor receptor Kit): listed by NicheNet v1; predicted
Ldlr (Low-density lipoprotein receptor): listed by NicheNet v1; predicted
Lrp6 (Low-density lipoprotein receptor-related protein 6): listed by CellTalkDB; PMID 23572575
Ly96 (Lymphocyte antigen 96): listed by ConnectomeDB2025; inferred from the human pair; PMID 11912201
Ntrk1 (High affinity nerve growth factor receptor): listed by NicheNet v1; predicted
Pparg (Peroxisome proliferator-activated receptor gamma): listed by CellTalkDB; PMID 30128052
Scarf1 (Scavenger receptor class F member 1): listed by ConnectomeDB2025; PMID 15371419
Tnfrsf1b (Tumor necrosis factor receptor superfamily member 1B): listed by NicheNet v1; predicted